# ITGAD
Organism: Homo sapiens
Identifier: Q13349
Protein name: Integrin alpha-D

Regulation collected from pathway and interaction resources:
- CSK (Tyrosine-protein kinase CSK) activates ITGAD [Adhesome; PMID 10592173]
- FGA (Fibrinogen alpha chain) acts on ITGAD [CellTalkDB, Fantom5, STRING, iTALK; PMID 32196115]
- ICAM3 (Intercellular adhesion molecule 3) acts on ITGAD [CellTalkDB, Cellinker, Fantom5, HPRD, Ramilowski2015, connectomeDB2020, iTALK; PMID 8777714]
- VCAM1 (Vascular cell adhesion protein 1) activates ITGAD [CellTalkDB, Fantom5, HPMR, HPRD, Ramilowski2015, STRING, Wang, connectomeDB2020, iTALK; PMID 10438935]
- Signalling regulators without a cited paper, each inhibits ITGAD: CBL, KLF4 [Wang]
- KLF10 (Krueppel-like factor 10) induces transcription of ITGAD [ExTRI, GOA, NTNU.Curated, TRRUST, DoRothEA confidence D; PMID 15087465, 15561714]
- SP1 (Transcription factor Sp1) induces transcription of ITGAD [ExTRI, TFactS, TRRD, TRRUST, DoRothEA confidence A; PMID 10722744, 15087465]
- SP3 (Transcription factor Sp3) induces transcription of ITGAD [ExTRI, RegNetwork, TFactS, TRED, TRRD, TRRUST, DoRothEA confidence A; PMID 10722744, 15087465]
- KLF4 (Krueppel-like factor 4) represses transcription of ITGAD [ExTRI, NTNU.Curated; PMID 15561714]
- Binding partners, no direction known: ITGB2 [Adhesome, HPRD; PMID 8777714]

Intercellular roles and location: adhesion, cell adhesion, cell surface, extracellular, matrix adhesion, plasma membrane, plasma membrane transmembrane, receptor, transmembrane